PILRA: innate immunity interactions
Curated in InnateDB. Organism: Homo sapiens.

- PTPN6 interacts with PILRA (physical association). two hybrid, PMID 11171044; two hybrid, PMID 11328818; affinity chromatography technology, PMID 10903717; affinity chromatography technology, PMID 10660620